Gluconeogenesis in Streptomyces griseus subsp. griseus (strain JCM 4626 / CBS 651.72 / NBRC 13350 / KCC S-0626 / ISP 5235)

Class: Carbohydrate biosynthesis

Member: Glucose-6-phosphate isomerase, gene pgi (SGR_5578), UniProt B1W0Z7, EC 5.3.1.9
  alpha-D-glucose 6-phosphate = beta-D-fructose 6-phosphate [RHEA:11816]
  Location: Cytoplasm
  Evidence for the pathway: by sequence model
